Pathway figure: Recapitulative diagram of IL-15 pathway involved in TGFB signaling
Paper: Inhibition of TGF-β1 Signaling by IL-15: A Novel Role for IL-15 in the Control of Renal Epithelial-Mesenchymal Transition: IL-15 Counteracts TGF-β1-Induced EMT in Renal Fibrosis. Aurore Devocelle, et al. Int J Cell Biol. 2019;2019:9151394. PMC6642769, F7

Caption: Recapitulative diagram of IL-15 pathway involved in TGF-β signaling. (a) rhIL-15 treatment counteract EMT in renal epithelial cells, preserving epithelial markers (E-cadherin and ZO-1) and inhibiting the expression of mesenchymal ones (N-cadherin, vimentin) and the production/secretion of collagen IV. (b) Dissecting the IL-15 inhibitory mechanisms reveal that the early steps of TGF-β-mediated signaling (phosphorylation and nuclear translocation of Smad2/3 complex) are not impaired by rhIL-15. However, rhIL-15 interferes on the induction of the transcription factor Snail1, a master regulator of EMT, through a long-lasting activation of c-jun pathway, consistent with the demonstrated inhibitory effect of phospho-c-jun on the formation of Smad2/3-DNA complexes.
